ALG1 (asparagine-linked glycosylation 1, beta-1,4-mannosyltransferase homolog (S. cerevisiae))
Signalling relations curated in SPIKE. Organism: Homo sapiens.

Interacts with: PPARA [PMID 12039952]; NCOA6 [PMID 12039952]; RXRA [PMID 12039952]; HNRNPK [PMID 19101556]; ALG1 [PMID 12039952]; ALG1 [PMID 12039952]; RB1 (IP) [PMID 16616919]; SCARB1 [PMID 12039952]; THRB [PMID 12039952]; KIAA1549L (Y2H) [PMID 14667819]; PGR [PMID 12039952]; NPM1 [PMID 12039952]; ESR2 [PMID 12039952]; ESR1 (IP) [PMID 12039952]; E2F1 (IP) [PMID 16616919]